Reaction: p-Aminohippurate <-> p-Aminohippurate (SABIO-RK)

Homo sapiens:
  - p-Aminohippurate => p-Aminohippurate; rate law Michaelis-Menten; recombinant; Vmax 2.194e-17 mol/s, Km(p-Aminohippurate) 5e-06 M
  - p-Aminohippurate => p-Aminohippurate; recombinant; pH 7.6, 18 °C; concentration(p-Aminohippurate) 2e-06 to 2e-05 M, Km(p-Aminohippurate) 4e-06 M
Mus musculus: enzyme, Slc22a6 (Q8VC69). Source: Heterologous expression and functional characterization of a mouse renal organic anion transporter in mammalian cells (PMID 9880528).
  - p-Aminohippurate => p-Aminohippurate; tissue proximal tubule; rate law Michaelis-Menten; recombinant; 37 °C; concentration(p-Aminohippurate) 2.5e-05 to 0.0006 M, Km(p-Aminohippurate) 3.73e-05 M, Vmax 3.5e-10 mol s^-1 g^-1
Pseudopleuronectes americanus: enzyme, SLC22A6 (O57379). Source: Expression cloning and characterization of a renal organic anion transporter from winter flounder (PMID 9409735).
  - p-Aminohippurate => p-Aminohippurate; tissue kidney; rate law Michaelis-Menten; recombinant; 22 °C; Km(p-Aminohippurate) 2.1e-05 ± 4e-06 M, concentration(p-Aminohippurate) 1e-06 to 0.0005 M
Rattus norvegicus: enzyme, Slc22a6 (O35956). Source: Expression cloning and characterization of ROAT1. The basolateral organic anion transporter in rat kidney (PMID 9374486).
  - p-Aminohippurate => p-Aminohippurate; tissue kidney; rate law Michaelis-Menten; recombinant; 18 °C; Vmax 1e-14 mol/s, concentration(p-Aminohippurate) 5e-05 to 0.001 M, Km(p-Aminohippurate) 7e-05 M
Rattus norvegicus:
  - p-Aminohippurate => p-Aminohippurate; recombinant; pH 7.6, 18 °C; Km(p-Aminohippurate) 7e-05 M, concentration(p-Aminohippurate) 5e-05 to 0.001 M
Sus scrofa: enzyme, SLC22A6 (Q8MK48). Source: Cloning of the pig renal organic anion transporter 1 (pOAT1) (PMID 12628298).
  - p-Aminohippurate => p-Aminohippurate; tissue proximal tubule; rate law Michaelis-Menten; recombinant; 22 °C; Km(p-Aminohippurate) 3.75e-06 ± 1.6e-06 M